(R)-pantothenate biosynthesis in Myxococcus xanthus (strain DK1622)

Class: Cofactor biosynthesis

Sub-pathway: (R)-pantoate from 3-methyl-2-oxobutanoate
Step 1 of 2: 3-methyl-2-oxobutanoate hydroxymethyltransferase, gene panB (MXAN_2055), UniProt Q1DAN9, EC 2.1.2.11
  (6R)-5,10-methylene-5,6,7,8-tetrahydrofolate + 3-methyl-2-oxobutanoate + H2O = 2-dehydropantoate + (6S)-5,6,7,8-tetrahydrofolate [RHEA:11824]
  Cofactors: Mg(2+)
  Location: Cytoplasm
  Evidence for the pathway: by sequence model

Sub-pathway: beta-alanine from L-aspartate
Step 1 of 1: Aspartate 1-decarboxylase, gene panD (MXAN_6830), UniProt Q1CXC6, EC 4.1.1.11
  L-aspartate + H(+) = beta-alanine + CO2 [RHEA:19497]
  Cofactors: pyruvate
  Location: Cytoplasm
  Function: Catalyzes the pyruvoyl-dependent decarboxylation of aspartate to produce beta-alanine.
  Evidence for the pathway: by sequence model

Sub-pathway: (R)-pantothenate from (R)-pantoate and beta-alanine
Step 1 of 1: Pantothenate synthetase, gene panC (MXAN_2056), UniProt Q1DAN8, EC 6.3.2.1
  (R)-pantoate + beta-alanine + ATP = (R)-pantothenate + AMP + diphosphate + H(+) [RHEA:10912]
  Location: Cytoplasm
  Function: Catalyzes the condensation of pantoate with beta-alanine in an ATP-dependent reaction via a pantoyl-adenylate intermediate.
  Evidence for the pathway: by sequence model
